hsa-miR-3065-5p
Homo sapiens, DIANA-TarBase

Experimentally supported targets (49):
IRX2, SMOC2, PLA2G12A, CLCN5, PUS7L, WDR73, GCNT1, SELENOK, TP53INP1, RDX, VPS13A, MEX3C, METTL3, RUFY2, KBTBD6, TRMT10C, GGA2, ZNF462, DNAH7, FLNB, PIK3CB, ARRDC3, RNF19A, FBXW11, DUSP3,
CPD, DDX3X, TRIB1, OLFM4, NCKAP1, CANX, RALGPS1, RMND5B, VDAC1, NEUROD1, MDM4, ALDH3A2, RNF2, SLMAP, VPS13D, GLIS3, NPM1, TPPP3, DST, BDP1, BORCS7, ADAM9, ZNF562, DZIP3
